Organism: Pseudomonas aeruginosa (strain LESB58)

Sub-pathway: L-methionine from S-methyl-5-thio-alpha-D-ribose 1-phosphate
Step 1 of 6: Methylthioribose-1-phosphate isomerase, gene mtnA (PLES_18991), UniProt B7V9J7, EC 5.3.1.23
  5-(methylsulfanyl)-alpha-D-ribose 1-phosphate = 5-(methylsulfanyl)-D-ribulose 1-phosphate [RHEA:19989]
  Evidence for the pathway: by sequence model
Step 2 of 6: Methylthioribulose-1-phosphate dehydratase, gene mtnB (PLES_36441), UniProt B7UV38, EC 4.2.1.109
  5-(methylsulfanyl)-D-ribulose 1-phosphate = 5-methylsulfanyl-2,3-dioxopentyl phosphate + H2O [RHEA:15549]
  Cofactors: Zn(2+)
  Evidence for the pathway: by sequence model
Step 3 of 6: Enolase-phosphatase E1, gene mtnC (PLES_36421), UniProt B7UV36, EC 3.1.3.77
  5-methylsulfanyl-2,3-dioxopentyl phosphate + H2O = 1,2-dihydroxy-5-(methylsulfanyl)pent-1-en-3-one + phosphate [RHEA:21700]
  Cofactors: Mg(2+)
  Evidence for the pathway: by sequence model
Step 4 of 6: Enolase-phosphatase E1, gene mtnC (PLES_36421), UniProt B7UV36, EC 3.1.3.77
  5-methylsulfanyl-2,3-dioxopentyl phosphate + H2O = 1,2-dihydroxy-5-(methylsulfanyl)pent-1-en-3-one + phosphate [RHEA:21700]
  Cofactors: Mg(2+)
  Evidence for the pathway: by sequence model

Pathway: L-methionine biosynthesis via salvage pathway (amino-acid biosynthesis) in Pseudomonas aeruginosa (strain LESB58).
